Curated chemical-gene interactions, Comparative Toxicogenomics Database
Organism: Homo sapiens

The compound results in increased expression of mRNA:
- AKR1B10, NQO1, SRXN1 (PMID 28444390)
- CXCL8 (PMID 25091725)
- SLC51A (PMID 34767876)

The compound results in increased expression of:
- CYP11B2, CYP19A1 (PMID 17822730)

The compound affects the expression of mRNA:
- HLA-B, HLA-DQB1 (PMID 25811541)

The compound results in decreased expression of mRNA:
- CXCL10 (PMID 25091725)

The compound results in increased expression of protein:
- CXCL8 (PMID 11390425)

The compound results in decreased activity of protein:
- CYP2C8 (PMID 26763401)

Interactions in context:
- the compound inhibits the reaction [CYP2C8 protein results in decreased methylation of Aminopyrine] (PMID 26763401)

Effects on cell and tissue processes:
- the compound affects cell growth, in Monocytes, Cell Line (PMID 25091725)
- the compound affects the reaction [Clavulanic Acid results in decreased cellular metabolic process], in Hepatocytes, Cells, Cultured (PMID 34767876)
- the compound promotes the reaction [Clavulanic Acid results in decreased cellular metabolic process], in Hep G2 Cells (PMID 34767876)
- the compound results in increased positive regulation of reactive oxygen species biosynthetic process, in Stomach, Cell Line, Tumor (PMID 17382580)

Compound: Amoxicillin (MeSH D000658)
